Extrinsic and intrinsic pathways of apoptosis
The Role of Caspase-2 in Regulating Cell Fate. Vasanthy Vigneswara, et al. Cells. 2020 May;9(5):1259. PMC7290664, F9

Extrinsic and intrinsic pathways of apoptosis. The extrinsic pathway is initiated by binding of death ligands (e.g., FAsL, TNFα, TRAIL) to their receptors (Fas, TNFR1, TRAIL), resulting in the formation of the death-inducing signaling complex (DISC), which contains the death receptor, an adaptor molecule (possessing a death domain (DD) and a death effector domain (DED)) and pro-caspase 8. Caspase-8 is autocatalytically activated and subsequently transmits the death signal to effector executioner caspases such as caspase-3, resulting in apoptosis. In the extrinsic pathway, bot death receptor and death ligands can recruit caspase-2-mediated activation of pro-caspase-8 to engage apoptosis (brown dashed lines). The intrinsic pathway is triggered by a number of factors, including DNA damage, hypoxia, growth factor deprivation, and ER stress. The death signal is sensed initially by the BH3-only protein, which then interacts with the downstream mediators of apoptosis (BAX and BAK). BAX and BAK undergo conformational changes, which lead to the formation of mitochondrial pores or increased permeability of the mitochondrial outer membrane, releasing apoptogenic compounds such as cytochrome c. Cytochrome c binds to APAF-1 along with pro-caspase-9 to form the apoptosome, which then activates caspase-9 and subsequent downstream executioner caspase such as caspase-3, -6, or -7, leading to apoptosis. Caspase-2 can activate BID or increase MOMP upstream of the intrinsic pathway of activation (black dashed lines). Abbreviations: TNF-α, tumor necrosis factor-α; TRAIL, TNF-related apoptosis-inducing ligand; FADD, Fas-associated death domain protein; TRADD, TNF receptor-associated death domain protein; BID, BH3 interacting-domain death agonist; tBID, truncated BID; BAX, Bcl-2 homologous antagonist/killer; BAK, Bcl-2 associated X protein; APAF-1, apoptotic protease activating factor-1; MOMP, mitochondrial outer membrane permeability.

Text mining of the figure suggests these Homo sapiens genes: FAS, BCL2, BAX, TRADD, FADD, BID
